Aminopeptidase N (gene ANPEP, UniProt P79098, BMDBP01058)

Organism: Bos taurus
Type: enzyme
EC: 3.4.11.2
General function: Amino acid transport and metabolism
Specific function: Broad specificity aminopeptidase which plays a role in the final digestion of peptides generated from hydrolysis of proteins by gastric and pancreatic proteases. Also involved in the processing of various peptides including peptide hormones, such as angiotensin III and IV, neuropeptides, and chemokines. May also be involved the cleavage of peptides bound to major histocompatibility complex class II molecules of antigen presenting cells. May have a role in angiogenesis and promote cholesterol crystallization.

Associated metabolites
Zinc